# Phosphatidylethanolamine + G13044 <=> 1,2-Diacyl-sn-glycerol + G13152
KEGG reaction R12702

Equation
Phosphatidylethanolamine + G13044 <=> 1,2-Diacyl-sn-glycerol + G13152

Compounds
Phosphatidylethanolamine (C00350, C7H12NO8PR2)
1,2-Diacyl-sn-glycerol (C00641, C5H6O5R2)

Substrate-product pairs
Phosphatidylethanolamine / 1,2-Diacyl-sn-glycerol (RC00017)

Pathways
Glycosylphosphatidylinositol (GPI)-anchor biosynthesis (map00563)
Metabolic pathways (map01100)

Modules
GPI-anchor biosynthesis, core oligosaccharide (M00065)

Enzymes
(EC 2.7.-.-)

Orthologs
GPI ethanolamine phosphate transferase 2/3 subunit F (PIGF, K05287): human PIGF; budding yeast GPI11; Arabidopsis AT1G16040
ethanolamine phosphate transferase 2 subunit G (PIGG, GPI7, K05310): human PIGG; budding yeast LAS21; Arabidopsis AT2G22530
